Organism: Mus musculus

Ligands in cell-cell communication lists:
Agt (Angiotensinogen): listed by NicheNet v1; predicted
Apln (Apelin): listed by NicheNet v1; predicted
Ccl19 (C-C motif chemokine 19): listed by NicheNet v1; predicted
Ccl20 (C-C motif chemokine 20): listed by NicheNet v1; predicted
Ccl21a (C-C motif chemokine 21a): listed by NicheNet v1; predicted
Ccl25 (C-C motif chemokine 25): listed by NicheNet v1; predicted
Ccl28 (C-C motif chemokine 28): listed by NicheNet v1; predicted
Ccl5 (C-C motif chemokine 5): listed by NicheNet v1; predicted
Cort (Cortistatin): listed by NicheNet v1; predicted
Cxcl1 (Growth-regulated alpha protein): listed by NicheNet v1; predicted
Cxcl10 (C-X-C motif chemokine 10): listed by NicheNet v1; predicted
Cxcl11 (C-X-C motif chemokine 11): listed by NicheNet v1; predicted
Cxcl12 (Stromal cell-derived factor 1): listed by NicheNet v1; predicted
Cxcl13 (C-X-C motif chemokine 13): listed by NicheNet v1; predicted
Cxcl16 (C-X-C motif chemokine 16): listed by NicheNet v1; predicted
Cxcl2 (C-X-C motif chemokine 2): listed by NicheNet v1; predicted
Cxcl5 (C-X-C motif chemokine 5): listed by NicheNet v1; predicted
Cxcl9 (C-X-C motif chemokine 9): listed by NicheNet v1; predicted
Farnesyl pyrophosphate: listed by MEBOCOST; metabolite receptor
Gal (Galanin peptides): listed by NicheNet v1; predicted
Gm13306: listed by NicheNet v1; predicted
Hc: listed by NicheNet v1; predicted
Insl5 (Insulin-like peptide INSL5): listed by NicheNet v1; predicted
Npy (Pro-neuropeptide Y): listed by NicheNet v1; predicted
Pdyn (Proenkephalin-B): listed by NicheNet v1; predicted
Penk (Proenkephalin-A): listed by NicheNet v1; predicted
Pf4 (Platelet factor 4): listed by NicheNet v1; predicted
Pmch (Pro-MCH): listed by NicheNet v1; predicted
Pnoc (Prepronociceptin): listed by NicheNet v1; predicted
Pomc (Pro-opiomelanocortin): listed by NicheNet v1; predicted
Ppbp: listed by NicheNet v1; predicted
Ppy (Pancreatic polypeptide prohormone): listed by NicheNet v1; predicted
Pyy (Peptide YY): listed by NicheNet v1; predicted
Rln3 (Relaxin-3): listed by NicheNet v1; predicted
Saa1 (Serum amyloid A-1 protein): listed by NicheNet v1; predicted
Sst (Somatostatin): listed by NicheNet v1; predicted
Succinic acid: listed by MEBOCOST; metabolite receptor; PMID 25352636, 34270263, 33916314, 26808164, 33279412, 34301438, 29894669, 34233171

Receptor: Sucnr1
Protein name: Succinate receptor 1